Pathway: phospholipid metabolism
Organism: Magnetococcus marinus (strain ATCC BAA-1437 / JCM 17883 / MC-1)

Class: Lipid metabolism

Member: Phosphate acyltransferase, gene plsX (Mmc1_1644), UniProt A0L860, EC 2.3.1.274
  a fatty acyl-[ACP] + phosphate = an acyl phosphate + holo-[ACP] [RHEA:42292]
  Location: Cytoplasm
  Function: Catalyzes the reversible formation of acyl-phosphate (acyl-PO(4)) from acyl-[acyl-carrier-protein] (acyl-ACP). This enzyme utilizes acyl-ACP as fatty acyl donor, but not acyl-CoA.
  Evidence for the pathway: by sequence model
